Caption: LIGHT in intestinal inflammation. The physiologic function of the LTβR pathway maintains the organization of secondary lymphoid organs (Peyer’s patches, spleen, lymph nodes) and also plays a key role in formation of tertiary lymphoid structures at sites of persistent inflammation. Innate pathogen-sensing receptors stimulate neutrophil and NK cell secretion of LIGHT at sites of inflammation. LIGHT activates LTβR to differentiate stromal cells into an immune niche favoring activation of antigen-presenting macrophages (MAC) and dendritic cells (DC) to recruit T and B cells. LIGHT activates the HVEM pathway to promote rapid recall responses and formation of germinal centers where T follicular helper cells (Tfh) promote antibody production by B cells. In patients with IBD, persistent intestinal inflammation may occur from a reinforcing cycle of LIGHT secretion by innate effector cells following disruption in the integrity of the mucosal epithelial barrier and re-exposure of T cells to self-antigens.
Paper: Realigning the LIGHT signaling network to control dysregulated inflammation. Carl F. Ware, et al. J Exp Med. 2022 Jul 4;219(7):e20220236. PMC9130030, F2
Pathway figure: Realigning the LIGHT signaling network to control dysregulated inflammation
